N-(D-1-carboxyethyl)-beta-alanine:NAD+ oxidoreductase (beta-alanine-forming)
KEGG reaction R00906

Equation
beta-Alanopine + NAD+ + H2O <=> beta-Alanine + Pyruvate + NADH + H+

Compounds
  H2O (C00001, H2O)
  NAD+ (C00003, C21H28N7O14P2)
  NADH (C00004, C21H29N7O14P2)
  Pyruvate (C00022, C3H4O3)
  H+ (C00080, H)
  beta-Alanine (C00099, C3H7NO2)
  beta-Alanopine (C02207, C6H11NO4)

Substrate-product pairs
  NAD+ / NADH (RC00001)
  beta-Alanine / beta-Alanopine (RC00217)
  Pyruvate / beta-Alanopine (RC00581)

Enzymes
  beta-alanopine dehydrogenase (EC 1.5.1.26)

Cross-references
  RHEA: 21687
